RPS28A (SGD:S000005693)
GO-CAM causal activity model. Organism: Saccharomyces cerevisiae S288C.

Annotated activities:
- RPS28A acts in positive regulation of nuclear-transcribed mRNA catabolic process, deadenylation-dependent decay (input RPS28B) [PMID 24492965]
- RPS28A acts in ribosomal subunit export from nucleus [PMID 16246728]
- RPS28A has structural constituent of ribosome [PMID 3533916]
Other statements:
- RPS28A (part of cytosolic small ribosomal subunit) [PMID 3533916]